MNXR101303: reaction in the MetaNetX namespace

Reaction: UDP + Ndl4fn4m2masn = UDP-N-acetyl-alpha-D-glucosamine + L4fn4m2masn
Not balanced or not checked.

The same reaction in each source database:
- BiGG M16N16N3T2g: H+ + UDP C9H11N2O12P2 + Ndl4fn4m2masn[g] = UDP-N-acetyl-D-glucosamine + L4fn4m2masn[g]
